enabled by qrfpra Drer
GO-CAM causal activity model. Organism: Danio rerio.

Activities:
1. neuropeptide receptor binding, enabled by qrfpra [PMID 32470519]
   occurs in: cytoplasm [PMID 32470519]
2. neuropeptide receptor activity, enabled by qrfprb [PMID 32470519]
   occurs in: cytoplasm [PMID 32470519]
3. G protein-coupled receptor activity, enabled by qrfpra [PMID 32470519]
   occurs in: plasma membrane [PMID 32470519]
4. G protein-coupled receptor activity, enabled by qrfprb [PMID 32470519]
   occurs in: plasma membrane [PMID 32470519]

Gene products: qrfpra, qrfprb